A biochemical reaction

Equation
Rutin + H2O <=> Isoquercitrin + beta-L-Rhamnose

Compounds
  H2O (C00001, H2O)
  beta-L-Rhamnose (C02338, C6H12O5)
  Isoquercitrin (C05623, C21H20O12)
  Rutin (C05625, C27H30O16)

Substrate-product pairs
  Isoquercitrin / Rutin (RC00059)

Pathways
  Degradation of flavonoids (map00946)
  Metabolic pathways (map01100)

The reaction described above: rutin rhamnohydrolase
KEGG reaction R13063

Enzymes
  alpha-L-rhamnosidase (EC 3.2.1.40)

Orthologs
  alpha-L-rhamnosidase (ramA, K05989)

References
  Zhang R et al. Biotransformation of rutin to isoquercitrin using recombinant alpha-L-rhamnosidase from Bifidobacterium breve. Biotechnol Lett 37:1257-64 (2015) PMID:25724715
  Bang SH et al. Metabolism of rutin and poncirin by human intestinal microbiota and cloning of their metabolizing alpha-L-rhamnosidase from Bifidobacterium dentium. J Microbiol Biotechnol 25:18-25 (2015) PMID:25179902
